Organism: Sus scrofa
Source: miRTarBase
Content: experimentally tested microRNA to target interactions; genes are those of the organism named

Repressed targets with strong evidence (1):
- LATS2 (large tumor suppressor kinase 2): Luciferase reporter assay, qRT-PCR (site AAUUUUGACAAAUCAUGCUGCUG); PMID 32935676

microRNA: ssc-miR-497
